Relations of Homo sapiens NADSYN1 in HumanCyc, through Pathway Commons
These relations were computed from reaction records, so a cited paper may support only one of the underlying steps.

NADSYN1 catalyses a step that follows the step catalysed by GLUL [PMID 8551033, 9359847, 12547821, 16267323, 18005987]; SLC38A1 [PMID 10747860, 10891391, 10930503, 11325958, 11342143, 11414754 and 1 more]; SLC38A5 [PMID 10823827, 12547821, 12845534]; SLC3A2 [PMID 10734121, 10863037, 11546643, 12547821, 14770310, 18195088]; SLC7A6 [PMID 11546643, 12547821, 14770309, 14770310, 18195088].
NADSYN1 catalyses a step that precedes the step catalysed by ABAT [PMID 12547821]; AK1 [PMID 12547821]; AK2 [PMID 5484814, 6182143, 12547821]; AK3 [PMID 12547821]; AK4 [PMID 12547821]; AK5 [PMID 9434148, 10215863, 12547821]; AK7 [PMID 12547821]; AK8 [PMID 12547821]; AMPD1 [PMID 1400401, 1429593, 2345176, 9857047, 12547821]; AMPD2 [PMID 1400401, 1429593, 2345176, 7646062, 9857047, 12547821 and 1 more]; AMPD3 [PMID 1400401, 1429593, 2345176, 9857047, 12547821]; EARS2 [PMID 12547821]; EPRS1 [PMID 8188258, 12547821]; FPGS [PMID 1409616, 8662720, 10777604, 12547821]; GAD1 [PMID 1924293, 8088791, 10673368, 12547821, 14691540, 16759710 and 1 more]; GAD2 [PMID 1924293, 8088791, 10673368, 12547821, 14691540, 16759710 and 1 more]; GCLC [PMID 7826375, 9675072, 10515893, 10733484, 12547821, 12663448 and 1 more]; GCLM [PMID 7826375, 9675072, 10515893, 10733484, 12547821, 12663448 and 1 more]; GLUL [PMID 8551033, 9359847, 12547821, 16267323, 18005987, 19895308]; GOT1 [PMID 2225456, 3346220, 6930651, 7113743, 7460273, 12547821 and 2 more]; GOT1L1 [PMID 12547821]; GPT [PMID 1931970, 9119391, 11863375, 12547821]; GPT2 [PMID 11863375, 12547821]; NAGS [PMID 7126172, 12547821]; NT5C1A [PMID 8967393, 11133996, 12547821].
NADSYN1 catalyses a step that precedes the step catalysed by NT5C1B [PMID 11690631, 12547821, 12750059]; NT5C2 [PMID 11133996, 12547821]; NT5C3A [PMID 12547821]; NT5E [PMID 12547821]; PSAT1 [PMID 12547821, 12633500]; RIMKLA [PMID 12547821, 20657015, 21454531, 21644997]; SLC17A6 [PMID 8632143, 11432869, 11698620, 12151341, 12547821, 12811560 and 1 more]; SLC17A7 [PMID 8632143, 11001057, 11432869, 11698620, 12151341, 12547821 and 3 more]; SLC17A8 [PMID 8632143, 11432869, 11698620, 12151341, 12547821, 12811560 and 2 more]; SLC3A2 [PMID 7358676, 11417227, 12547821, 14770310, 15151999]; SLC7A11 [PMID 7358676, 11417227, 12547821, 14770310, 15151999].